Type: synthetic organic

Targets:
1. activin A receptor type 1 [ACVR1] (inhibitor, inhibition; pIC50 8.0; human)
2. Janus kinase 2 [JAK2] (inhibitor, inhibition; pIC50 6.0; human)

Ligand: itacnosertib